MNXR109589: 4-chlorophenol,NADPH:oxygen oxidoreductase (6-hydroxylating)

Reaction: H(+) + 4-chlorophenol + O2 + NADPH = 4-chlorocatechol + NADP(+) + H2O
Mass and charge balanced.
EC numbers: 1.14.13.-; 1.14.13.20 (2,4-dichlorophenol 6-monooxygenase); 1.14.13.7 (phenol 2-monooxygenase (NADPH))

The same reaction in each source database:
- KEGG R05441 (4-chlorophenol,NADPH:oxygen oxidoreductase (6-hydroxylating)): 4-Chlorophenol + Oxygen + NADPH + H+ <=> 4-Chlorocatechol + NADP+ + H2O
- MetaCyc RXN-10125: 4-chlorophenol + dioxygen + NADPH + H+ => 4-chlorocatechol + H2O + NADP+
- ModelSEED rxn03741 (4-chlorophenol,NADPH:oxygen oxidoreductase (6-hydroxylating); R05441): NADPH + O2 + H+ + p-Chlorophenol = H2O + NADP + 4-Chlorocatechol
